AMP biosynthesis via de novo pathway in Fervidobacterium nodosum (strain ATCC 35602 / DSM 5306 / Rt17-B1)

Class: Purine metabolism

Sub-pathway: AMP from IMP
Step 1 of 2: Adenylosuccinate synthetase, gene purA (Fnod_1284), UniProt A7HMJ8, EC 6.3.4.4
  IMP + L-aspartate + GTP = N(6)-(1,2-dicarboxyethyl)-AMP + GDP + phosphate + 2 H(+) [RHEA:15753]
  Cofactors: Mg(2+)
  Location: Cytoplasm
  Function: Plays an important role in the de novo pathway of purine nucleotide biosynthesis. Catalyzes the first committed step in the biosynthesis of AMP from IMP.
  Evidence for the pathway: by sequence model
